MAPK transduction signaling pathway
Hormone-dependent effects of FGFR2 and MAP3K1 in breast cancer susceptibility in a population-based sample of post-menopausal African-American and European-American women. Timothy R. Rebbeck, et al. Carcinogenesis. 2009 Feb;30(2):269-274. PMC2722148, F1

The MAPK transduction signaling pathway.

Text mining of the figure suggests these Homo sapiens genes: FGFR2, GRB2, MAP3K1, ELK1
